Reaction: (4Z,7Z,10Z,13Z,16Z,19Z)-docosahexaenoyl-CoA:acetyl-CoA C-acyltransferase
KEGG reaction R07937

[Equation]
(4Z,7Z,10Z,13Z,16Z,19Z)-Docosahexaenoyl-CoA + Acetyl-CoA <=> CoA + (6Z,9Z,12Z,15Z,18Z,21Z)-3-Oxotetracosahexaenoyl-CoA

[Compounds]
* CoA (C00010, C21H36N7O16P3S)
* Acetyl-CoA (C00024, C23H38N7O17P3S)
* (4Z,7Z,10Z,13Z,16Z,19Z)-Docosahexaenoyl-CoA (C16169, C43H66N7O17P3S)
* (6Z,9Z,12Z,15Z,18Z,21Z)-3-Oxotetracosahexaenoyl-CoA (C16376, C45H68N7O18P3S)

[Substrate-product pairs]
* CoA / (4Z,7Z,10Z,13Z,16Z,19Z)-Docosahexaenoyl-CoA (RC00004)
* Acetyl-CoA / (6Z,9Z,12Z,15Z,18Z,21Z)-3-Oxotetracosahexaenoyl-CoA (RC00326)

[Pathways]
* Biosynthesis of unsaturated fatty acids (map01040)
* Metabolic pathways (map01100)
* Fatty acid metabolism (map01212)

[Modules]
* beta-Oxidation, peroxisome, VLCFA (M00861)

[Enzymes]
* acetyl-CoA C-acyltransferase (EC 2.3.1.16)
* propanoyl-CoA C-acyltransferase (EC 2.3.1.176)

[Orthologs]
* acetyl-CoA acyltransferase 1 (ACAA1, POT1, K07513): human ACAA1; budding yeast POT1; Arabidopsis PKT4, PKT3, KAT5
* sterol carrier protein 2 (SCP2, SCPX, K08764): human SCP2
